Organism: Homo sapiens

Regulation collected from pathway and interaction resources:
1. TP53RK (EKC/KEOPS complex subunit TP53RK) acts on [this gene product] [HINT, HPRD, IntAct, Lit-BM-17, PhosphoPoint, SPIKE; PMID 12659830, 32707033, 33547416, 33961781, 16189514, 23414517, 31515488, 22912744, 23455922, 26186194, 17145710]

Intercellular roles and location: intracellular

Target: TPRKB
Identifier: Q9Y3C4
Protein name: EKC/KEOPS complex subunit TPRKB